# HLA-DOB
Type: protein
Organism: Homo sapiens
Identifier: P13765
Protein name: HLA class II histocompatibility antigen, DO beta chain

Curated causal relations that act on it:
- CIITA (MHC class II transactivator) increases the expression of HLA-DOB by transcriptional regulation (indirect).
  Evidence (PMID 11823510; Homo sapiens, B-lymphocyte): Class II transactivator is required for maximal expression of HLA-DOB in B cells HLA-DO, encoded by the HLA-DOA and HLA-DOB genes, has been shown to function as a modulator of Ag presentation. DNA microarray comparisons between B cells wild-type and mutant for the master regulator of MHC class II transcription, class II transactivator (CIITA), identified HLA-DOA and HLA-DOB as being up-regulated by CIITA.
- RFX complex (complex: RFXAP, RFXANK, RFX5) increases the expression of HLA-DOB by transcriptional regulation (indirect).
  Evidence (PMID 11258423; in vitro): The RFX complex is comprised of three proteins – RFX5, RFXB, and RFXAP – all of which are required for expression of MHCII genes In our current studies, we have utilized electrophoretic mobility shift assays to characterize the DNA binding of the RFX5(1–330)2•RFXAP•RFXB complex to the proximal regulatory region from the HLA-DRα gene to gain insight into the DNA binding properties of the RFX complex
- RFX1 (MHC class II regulatory factor RFX1) increases the expression of HLA-DOB by transcriptional regulation (indirect).
  Evidence (PMID 11823510; Homo sapiens, B-lymphocyte): Class II transactivator is required for maximal expression of HLA-DOB in B cells HLA-DO, encoded by the HLA-DOA and HLA-DOB genes, has been shown to function as a modulator of Ag presentation. DNA microarray comparisons between B cells wild-type and mutant for the master regulator of MHC class II transcription, class II transactivator (CIITA), identified HLA-DOA and HLA-DOB as being up-regulated by CIITA.